Bdnf (MGI:MGI:88145)
GO-CAM causal activity model. Organism: Mus musculus.

Annotated activities:
- Bdnf acts causally upstream of or within regulation of synaptic plasticity [PMID 16819522]
- Bdnf acts causally upstream of or within regulation of collateral sprouting (occurs in retinal ganglion cell) [PMID 24573299]
- Bdnf acts causally upstream of or within positive regulation of collateral sprouting (occurs in retinal ganglion cell) [PMID 24573299]
- Bdnf acts causally upstream of or within inner ear development [PMID 7605630]
- Bdnf acts causally upstream of or within learning or memory [PMID 15249684]
- Bdnf acts causally upstream of or within regulation of neuron apoptotic process [PMID 16516892]
- Bdnf acts causally upstream of or within positive regulation of neuron differentiation [PMID 12798291]
- Bdnf acts causally upstream of or within cellular response to acid chemical [PMID 25542970]
- Bdnf acts causally upstream of or within negative regulation of neuron apoptotic process (occurs in pons) [PMID 15869495]
- Bdnf acts causally upstream of or within fear response [PMID 15249684]
- Bdnf acts causally upstream of or within inhibitory postsynaptic potential [PMID 24201284]
- Bdnf acts causally upstream of or within not positive regulation of axon extension (occurs in retinal ganglion cell) [PMID 24573299]
- Bdnf acts causally upstream of or within dendrite extension [PMID 24035762]
- Bdnf acts causally upstream of or within axon guidance (occurs in inner ear vestibular component) [PMID 15014133]
- Bdnf acts causally upstream of or within ureteric bud development [PMID 16018995]
- Bdnf acts causally upstream of or within positive regulation of nuclear receptor-mediated glucocorticoid signaling pathway [GO_REF:0000008]
- Bdnf acts causally upstream of or within positive regulation of transcription by RNA polymerase II [GO_REF:0000008]
- Bdnf acts causally upstream of or within response to xenobiotic stimulus [PMID 15249684]
- Bdnf acts causally upstream of or within glutamate secretion [PMID 16819522]
- Bdnf acts causally upstream of or within negative regulation of programmed cell death [PMID 24378336]
- Bdnf acts causally upstream of or within negative regulation of synaptic transmission, GABAergic (occurs in hippocampal neuron) [PMID 16754670]
- Bdnf acts causally upstream of or within negative regulation of apoptotic process [PMID 12904469]
- Bdnf acts causally upstream of or within negative regulation of neuron apoptotic process (occurs in vestibulo-cochlear ganglion) [PMID 8861722]
- Bdnf acts causally upstream of or within axon target recognition (occurs in sensory neuron; occurs in vestibular ganglion) [PMID 15464571]
- Bdnf acts causally upstream of or within dendrite development (occurs in neuron; occurs in mouse) [PMID 12890780]
- Bdnf acts causally upstream of or within positive regulation of peptidyl-serine phosphorylation [GO_REF:0000008]
- Bdnf acts causally upstream of or within positive regulation of peptidyl-serine phosphorylation (occurs in paraventricular hypothalamic nucleus) [PMID 23878391]
- Bdnf acts causally upstream of or within axon target recognition (occurs in vagus ganglion; occurs in sensory neuron) [PMID 15464571]
- Bdnf acts causally upstream of or within nerve development [PMID 7605630]
- Bdnf acts causally upstream of or within axon extension [PMID 24035762]
- Bdnf acts causally upstream of or within mechanoreceptor differentiation (occurs in fibula; results in acquisition of features of mechanoreceptor cell) [PMID 15376326]
- Bdnf acts causally upstream of or within behavioral fear response [PMID 15249684]
- Bdnf acts causally upstream of or within regulation of retinal cell programmed cell death [PMID 11747369]
- Bdnf acts causally upstream of or within feeding behavior [PMID 12796784]
- Bdnf acts causally upstream of or within taste bud development [PMID 24378336]
- Bdnf acts causally upstream of or within neuron recognition [PMID 15844198]
- Bdnf acts causally upstream of or within gamma-aminobutyric acid signaling pathway (occurs in hippocampal neuron) [PMID 16754670]
- Bdnf acts causally upstream of or within negative regulation of neuroblast proliferation [PMID 12798291]
- Bdnf has protein binding; input Fstl4 [PMID 24573299]
- Bdnf has protein binding; input Ngfr [PMID 11684666]
Other statements:
- Bdnf (located in cytoplasmic vesicle (part of Purkinje cell)) [PMID 14715936]
- Bdnf (located in cytoplasmic vesicle) [PMID 15242649]
- Bdnf (located in secretory granule) [PMID 24573299]